USE1: pathway-derived functional interactions
Reactome functional interaction network. Organism: Homo sapiens.

- USE1 is functionally linked, without direction, to [same complex, shared input] ARCN1, COPA, COPB1, COPB2, COPE, COPG1, COPG2, COPZ1, COPZ2, KDELR1, KDELR2, KDELR3, NAPA, NBAS, NSF, RAB1B, RINT1, SEC22B, SURF4, TMED10, TMED2, TMED3, TMED7, TMED9, ZW10.
- USE1 is functionally linked, without direction, to [same complex] BNIP1, STX18.
- USE1 is functionally linked, without direction, to [shared input] CENPE, KIF11, KIF15, KIF18A, KIF22, KIF23, KIF26A, KIF2A, KIF2B, KIF2C, KIF3A, KIF3B, KIF3C, KIF4A, KIF4B, KIF5A, KIFAP3, KLC1, KLC2, RACGAP1.